Benzophenanthridines
Danio rerio, Comparative Toxicogenomics Database, MeSH D053119

Benzophenanthridines analog results in decreased expression of mRNA:
- agxta, agxtb, allc, ambp, c9, cfb, comtd1a, cpb2, f2, f7i, fabp10a, fga, fgb, fgg, ftcd, gatm, gc, grhprb, hao1, plg, pnp4b, rbp2b, selenop2, serpina1, serpina7, serpinc1, socs3a, tfa, ttc36, ttr, uox, vtnb (PMID 22120849)

Benzophenanthridines analog results in increased expression of mRNA:
- cyp1a, gsto1, hamp, per2, prdx1, sqstm1 (PMID 22120849)

Interactions in context:
- [Benzophenanthridines analog co-treated with benzo(b)fluorene co-treated with retene] results in decreased expression of AGXTA mRNA (PMID 22120849)
- [Benzophenanthridines analog co-treated with benzo(b)fluorene co-treated with retene] results in decreased expression of AGXTB mRNA (PMID 22120849)
- [Benzophenanthridines analog co-treated with benzo(b)fluorene co-treated with retene] results in increased expression of ALAS1 mRNA (PMID 22120849)
- [Benzophenanthridines analog co-treated with benzo(b)fluorene co-treated with retene] results in decreased expression of BFB mRNA (PMID 22120849)
- [Benzophenanthridines analog co-treated with benzo(b)fluorene co-treated with retene] results in increased expression of CCL1 mRNA (PMID 22120849)
- [Benzophenanthridines analog co-treated with benzo(b)fluorene co-treated with retene] results in increased expression of CMBL mRNA (PMID 22120849)
- [Benzophenanthridines analog co-treated with benzo(b)fluorene co-treated with retene] results in decreased expression of COMTD1 mRNA (PMID 22120849)
- [Benzophenanthridines analog co-treated with benzo(b)fluorene co-treated with retene] results in increased expression of CYP1A mRNA (PMID 22120849)
- [Benzophenanthridines analog co-treated with benzo(b)fluorene co-treated with retene] results in decreased expression of DESI1A mRNA (PMID 22120849)
- [Benzophenanthridines analog co-treated with benzo(b)fluorene co-treated with retene] results in increased expression of DHRS13L1 mRNA (PMID 22120849)
- [Benzophenanthridines analog co-treated with benzo(b)fluorene co-treated with retene] results in decreased expression of F7I mRNA (PMID 22120849)
- [Benzophenanthridines analog co-treated with benzo(b)fluorene co-treated with retene] results in decreased expression of GC mRNA (PMID 22120849)
- [Benzophenanthridines analog co-treated with benzo(b)fluorene co-treated with retene] results in increased expression of GSR mRNA (PMID 22120849)
- [Benzophenanthridines analog co-treated with benzo(b)fluorene co-treated with retene] results in increased expression of GSTO1 mRNA (PMID 22120849)
- [Benzophenanthridines analog co-treated with benzo(b)fluorene co-treated with retene] results in increased expression of GSTO2 mRNA (PMID 22120849)
- [Benzophenanthridines analog co-treated with benzo(b)fluorene co-treated with retene] results in increased expression of GSTP1 mRNA (PMID 22120849)
- [Benzophenanthridines analog co-treated with benzo(b)fluorene co-treated with retene] results in increased expression of HAMP mRNA (PMID 22120849)
- [Benzophenanthridines analog co-treated with benzo(b)fluorene co-treated with retene] results in increased expression of KEAP1A mRNA (PMID 22120849)
- [Benzophenanthridines analog co-treated with benzo(b)fluorene co-treated with retene] results in increased expression of OPN1MW2 mRNA (PMID 22120849)
- [Benzophenanthridines analog co-treated with benzo(b)fluorene co-treated with retene] results in decreased expression of PCK2 mRNA (PMID 22120849)
- [Benzophenanthridines analog co-treated with benzo(b)fluorene co-treated with retene] results in increased expression of PER2 mRNA (PMID 22120849)
- [Benzophenanthridines analog co-treated with benzo(b)fluorene co-treated with retene] results in increased expression of PGD mRNA (PMID 22120849)
- [Benzophenanthridines analog co-treated with benzo(b)fluorene co-treated with retene] results in increased expression of PLEKHF1 mRNA (PMID 22120849)
- [Benzophenanthridines analog co-treated with benzo(b)fluorene co-treated with retene] results in increased expression of PRDX1 mRNA (PMID 22120849)
- [Benzophenanthridines analog co-treated with benzo(b)fluorene co-treated with retene] results in increased expression of PSME1 mRNA (PMID 22120849)
- [Benzophenanthridines analog co-treated with benzo(b)fluorene co-treated with retene] results in decreased expression of SELENOP2 mRNA (PMID 22120849)
- [Benzophenanthridines analog co-treated with benzo(b)fluorene co-treated with retene] results in increased expression of SQSTM1 mRNA (PMID 22120849)
- [Benzophenanthridines analog co-treated with benzo(b)fluorene co-treated with retene] results in increased expression of TAF11 mRNA (PMID 22120849)
- [Benzophenanthridines analog co-treated with benzo(b)fluorene co-treated with retene] results in decreased expression of TTR mRNA (PMID 22120849)
- [Benzophenanthridines analog co-treated with benzo(b)fluorene co-treated with retene] results in increased expression of TXN mRNA (PMID 22120849)
